Curated chemical-gene interactions, Comparative Toxicogenomics Database
Organism: Gallus gallus

Effects on cell and tissue processes:
- [Aminolevulinic Acid results in increased porphyrin-containing compound biosynthetic process] which results in increased abundance of the compound, in Embryo, Nonmammalian, Hepatocytes, Cells, Cultured (PMID 6525176)
- Cadmium Chloride inhibits the reaction [ferric nitrilotriacetate promotes the reaction [[Glutethimide results in increased porphyrin-containing compound biosynthetic process] which results in increased abundance of the compound]], in Hepatocytes, Cells, Cultured (PMID 2759551)
- Cycloheximide inhibits the reaction [ferric nitrilotriacetate promotes the reaction [[Glutethimide results in increased porphyrin-containing compound biosynthetic process] which results in increased abundance of the compound]], in Hepatocytes, Cells, Cultured (PMID 2759551)
- Dactinomycin inhibits the reaction [ferric nitrilotriacetate promotes the reaction [[Glutethimide results in increased porphyrin-containing compound biosynthetic process] which results in increased abundance of the compound]], in Hepatocytes, Cells, Cultured (PMID 2759551)
- Deferoxamine inhibits the reaction [[Aminolevulinic Acid results in increased porphyrin-containing compound biosynthetic process] which results in increased abundance of the compound], in Embryo, Nonmammalian, Hepatocytes, Cells, Cultured (PMID 6525176)
- [Deferoxamine results in increased porphyrin-containing compound biosynthetic process] which results in increased abundance of the compound, in Embryo, Nonmammalian, Hepatocytes, Cells, Cultured (PMID 6525176)
- ferric nitrilotriacetate inhibits the reaction [[Aminolevulinic Acid results in increased porphyrin-containing compound biosynthetic process] which results in increased abundance of the compound], in Embryo, Nonmammalian, Hepatocytes, Cells, Cultured (PMID 6525176)
- ferric nitrilotriacetate promotes the reaction [[Glutethimide results in increased porphyrin-containing compound biosynthetic process] which results in increased abundance of the compound], in Hepatocytes, Cells, Cultured (PMID 2759551)
- [Mephenytoin results in increased porphyrin-containing compound biosynthetic process] which results in increased abundance of the compound, in Hepatocytes, Cells, Cultured (PMID 2759551)
- [Phenobarbital results in increased porphyrin-containing compound biosynthetic process] which results in increased abundance of the compound, in Hepatocytes, Cells, Cultured (PMID 2759551)
- Piperonyl Butoxide inhibits the reaction [ferric nitrilotriacetate promotes the reaction [[Glutethimide results in increased porphyrin-containing compound biosynthetic process] which results in increased abundance of the compound]], in Hepatocytes, Cells, Cultured (PMID 2759551)
- [Piperonyl Butoxide results in increased porphyrin-containing compound biosynthetic process] which results in increased abundance of the compound, in Hepatocytes, Cells, Cultured (PMID 2759551)
- Proadifen inhibits the reaction [ferric nitrilotriacetate promotes the reaction [[Glutethimide results in increased porphyrin-containing compound biosynthetic process] which results in increased abundance of the compound]], in Hepatocytes, Cells, Cultured (PMID 2759551)
- [propylisopropylacetamide results in increased porphyrin-containing compound biosynthetic process] which results in increased abundance of the compound, in Hepatocytes, Cells, Cultured (PMID 2759551)

Compound: Coproporphyrins (MeSH D003306)
